Apitolisib (USAN/INN)
KEGG drug D10543

Properties
  Formula: C23H30N8O3S
  Exact mass: 498.2162
  Mol weight: 498.60

Efficacy
  Antineoplastic, Phosphatidylinositol 3-kinase inhibitor

Targets
  PIK3C
  MTOR

Pathways of the targets
  PI3K-Akt signaling pathway (hsa04151)
  Pathways in cancer (hsa05200)

Class
  Antineoplastic
  DG03139  PI3K inhibitor

Classification
  Drug groups > Antineoplastic > DG03139  PI3K inhibitor
  Target-based classification of drugs > Protein kinases > Serine/threonine kinases > Other > MTOR
  Target-based classification of drugs > Enzymes > Transferases (EC2) > Phosphotransferase > PIK3C

Cross-references
  CAS: 1032754-93-0
  PubChem: 254741505
  PDB-CCD: 980[PDBj]
